LETM1 down‐regulation‐induced autophagy in CRC cells
Suppression of LETM1 inhibits the proliferation and stemness of colorectal cancer cells through reactive oxygen species–induced autophagy. Nan Che, et al. J Cell Mol Med. 2021 Feb;25(4):2110-2120. PMC7882971, F6

Mechanisms of LETM1 down‐regulation‐induced autophagy in CRC cells. LETM1 silencing stimulates the production of cellular ROS and mROS to activate the AMPK/mTOR signalling pathway, which then initiates autophagy and eventually inhibits the proliferation and stemness of CRC cells

Automatic matches of the figure's words to Homo sapiens gene names (unchecked): LETM1, MTOR, SOD2, MROS
